MNXR137389: Acyl-[acyl-carrier-protein] transporter, mitochondrial

Reaction: Acetyl-ACP [side 1] = Acetyl-ACP [side 2]
Mass and charge balanced. Transport between compartments.
Compounds:
- Acetyl-ACP (MNXM727677; seedM:cpd11494)

The same reaction in each source database:
- ModelSEED rxn13152 (Acyl-[acyl-carrier-protein] transporter, mitochondrial; Acyl-[acyl-carrier-protein] transporter; UAcyl_1_1): Acetyl-ACP [inside] = Acetyl-ACP [outside]
